Caption: Schematic of the biological nitrogen cycle. Arrows are labeled with the pathway to which they belong. All genes examined in this study are labeled next to the step they catalyze. Genes without sufficient data for subsequent analysis are labeled in gray. Adapted from Canfield et al. ()
Paper: Radiation of nitrogen‐metabolizing enzymes across the tree of life tracks environmental transitions in Earth history. Chris Parsons, et al. Geobiology. 2021 Jan;19(1):18-34. PMC7894544, F1
Pathway figure: The biological nitrogen cycle
